Ortholog: hydroxylacyl dehydrogenase
KEGG ortholog K28220
Symbol: scdG, IpdF
EC: 1.1.-.-

## Reactions catalysed
- 3-[(3aS,4S,7aS)-7a-Methyl-1,5-dioxo-octahydro-1H-inden-4-yl]propanoyl-CoA <=> 3-[(3aS,4S,5R,7aS)-5-Hydroxy-7a-methyl-1-oxooctahydro-1H-inden-4-yl]propanoyl-CoA (R13475)
- (3aS,4S,5R,7aS)-5-Hydroxy-7a-methyl-1-oxooctahydro-1H-indene-4-carboxyl-CoA <=> (7aS)-7a-Methyl-1,5-dioxo-2,3,5,6,7,7a-hexahydro-1H-indene-4-carboxyl-CoA (R13480)

## Pathways
- Steroid degradation (map00984)
- Microbial metabolism in diverse environments (map01120)

## Genes in model organisms
- Mycobacterium tuberculosis H37Rv: Rv3559c

## Cross-references
- COG: COG1028

## References
- Horinouchi M et al. Gene encoding the hydrolase for the product of the meta-cleavage reaction in testosterone degradation by Comamonas testosteroni. Appl Environ Microbiol 69:2139-52 (2003) PMID:12676694
- Crowe AM et al. Catabolism of the Last Two Steroid Rings in Mycobacterium tuberculosis and Other  Bacteria. mBio 8:e00321-17 (2017) doi:10.1128/mBio.00321-17
